Rps3 (MGI:MGI:1350917)
Organism: Mus musculus
Type: Gene Ontology causal activity model

Other statements:
- Rps3 (located in cytoplasm) [direct assay: PMID 12388085]